Curated chemical-gene interactions, Comparative Toxicogenomics Database
Organism: Mus musculus

The compound results in increased expression of mRNA:
- Aspa, Casp2, Cgn, Eps8l2, Evx1, Gadd45b, Gpr83, Wwc1, Wwc2 (PMID 33848595)

The compound results in decreased expression of mRNA:
- Ang, Ccdc80, Chac1, Dnajc10, Pbsn, Pdia6, Rnase1 (PMID 33848595)

Effects on cell and tissue processes:
- the compound affects morphogenesis of an epithelium, in Prostate (PMID 33848595)
- the compound results in increased negative regulation of organ growth, in Prostate (PMID 33848595)
- the compound results in decreased prostate glandular acinus morphogenesis, in Prostate (PMID 33848595)

Compound: 2,3-dibromopropyl-2,4,6-tribromophenyl ether (MeSH C547124)
